MAFB (Homo sapiens): relations recorded in Comparative Toxicogenomics Database
This database curates links between chemicals and genes. Its gene-to-gene pairs are inferred by rule, often only because both genes are linked to the same chemical, so the cited papers may not show a direct effect.

MAFB has its expression controlled by NOG [PMID 27188386]; PPARA [PMID 19710929].
MAFB is affected by 17beta-estradiol [PMID 20660070]; 2,3,7,8-tetrachlorodibenzodioxine [PMID 17517823, 19692669, 19933214, 21215274, 21570461, 22298810 and 1 more]; 4,4'-sulfonyldiphenol [PMID 27685785, 30951980, 33297965, 35457000]; 5-azacytidine [PMID 36336710]; Arsenic [PMID 32525701]; Copper [PMID 24690739, 31162603]; Licochalcone B [PMID 33647349]; Silver [PMID 26014281]; Zinc deficiency [PMID 18593933]; acrylamide [PMID 32763439]; aflatoxin B1 [PMID 21641981, 22100608, 27153756]; aldehyde [PMID 25014914]; all-trans-retinoic acid [PMID 20488242, 20530235, 21934132, 22664269, 23724009, 23830798 and 1 more]; aristolochic acid A [PMID 33212167]; arsenite(3-) [PMID 23974009]; asbestos [PMID 17297452]; avobenzone [PMID 31016361]; benzo[a]pyrene [PMID 22316170, 23735875, 27901495]; benzo[a]pyrene diol epoxide I [PMID 19150397, 20018196, 20382639]; beta-naphthoflavone [PMID 32151702]; bisphenol A [PMID 27685785, 30816183, 32145629, 32528016, 34947998]; butanal [PMID 26079696]; calcitriol [PMID 16002434, 26485663]; carbamazepine [PMID 22634333, 25979313]; celastrol [PMID 17010675].
MAFB is affected by chelator [PMID 31162603]; cisplatin [PMID 27392435, 36336710]; copper(II) sulfate [PMID 19549813]; cyclosporin A [PMID 27989131]; dinophysistoxin 1 [PMID 21853993, 28939011]; disulfiram [PMID 24690739]; dorsomorphin [PMID 27188386]; doxorubicin [PMID 30031762]; entinostat [PMID 26272509]; formaldehyde [PMID 17938736, 20655997]; gedunin [PMID 17010675]; genistein [PMID 18847459, 20884965]; mercury dibromide [PMID 27188386]; methylisothiazolinone [PMID 31629900]; methylmercury chloride [PMID 23179753, 28001369]; nickel atom [PMID 14575637]; panobinostat [PMID 26272509]; paracetamol [PMID 21420995, 22230336, 25458485, 33387578]; pentanal [PMID 26079696]; phenylmercury acetate [PMID 26272509, 27188386]; pirinixic acid [PMID 19710929]; progesterone [PMID 20660070]; propanal [PMID 26079696]; silicon dioxide [PMID 34973136]; sodium arsenite [PMID 34032870].
MAFB is affected by sunitinib [PMID 31533062]; temozolomide [PMID 31758290]; tert-butyl hydroperoxide [PMID 27509014]; thimerosal [PMID 16870260]; trichostatin A [PMID 14575637, 24935251, 26272509, 27188386]; triclosan [PMID 30510588]; tunicamycin [PMID 29453283]; urethane [PMID 28818685]; valproic acid [PMID 17292431, 23179753, 24935251, 25979313, 27188386, 29154799]; versicolorin A [PMID 32106047]; vorinostat [PMID 26272509]; zoledronic acid [PMID 24714768].